Pathway: pentose phosphate pathway
Organism: Escherichia coli O1:K1 / APEC

Class: Carbohydrate degradation

Sub-pathway: D-ribose 5-phosphate from D-ribulose 5-phosphate (non-oxidative stage)
Step 1 of 1: Ribose-5-phosphate isomerase A, gene rpiA (Ecok1_28480), UniProt A1AFA2, EC 5.3.1.6
  aldehydo-D-ribose 5-phosphate = D-ribulose 5-phosphate [RHEA:14657]
  Function: Catalyzes the reversible conversion of ribose-5-phosphate to ribulose 5-phosphate.
  Evidence for the pathway: by sequence model

Sub-pathway: D-ribulose 5-phosphate from D-glucose 6-phosphate (oxidative stage)
Step 2 of 3: 6-phosphogluconolactonase, gene pgl (Ecok1_06550), UniProt A1A909, EC 3.1.1.31
  6-phospho-D-glucono-1,5-lactone + H2O = 6-phospho-D-gluconate + H(+) [RHEA:12556]
  Function: Catalyzes the hydrolysis of 6-phosphogluconolactone to 6-phosphogluconate.
  Evidence for the pathway: by sequence model
